Curated chemical-gene interactions, Comparative Toxicogenomics Database (part 2 of 2)
Organism: Homo sapiens

- [(+)-JQ1 compound co-treated with the compound] results in increased expression of TNFRSF10C protein (PMID 27169980)
- [(+)-JQ1 compound co-treated with the compound] results in increased expression of TNFRSF10D protein (PMID 27169980)
- [(+)-JQ1 compound co-treated with the compound] results in increased expression of TNFRSF1B protein (PMID 27169980)
- [(+)-JQ1 compound co-treated with the compound] results in increased expression of TNFRSF21 protein (PMID 27169980)
- [TSHB protein co-treated with the compound] affects the expression of TPO mRNA (PMID 26751190)
- Vorinostat affects the reaction [[TSHB protein co-treated with the compound] affects the expression of TPO mRNA] (PMID 26751190)
- [TSHB protein co-treated with the compound] affects the expression of TSHR mRNA (PMID 26751190)
- Vorinostat affects the reaction [[TSHB protein co-treated with the compound] affects the expression of TSHR mRNA] (PMID 26751190)
- YAP1 protein mutant form results in decreased susceptibility to the compound (PMID 26668268)

Effects on cell and tissue processes:
- the compound results in increased actin filament bundle assembly, in Skin, Cell Line, Tumor (PMID 26668268)
- [2-amino-8-(4-(2-hydroxyethoxy)cyclohexyl)-6-(6-methoxypyridin-3-yl)-4-methylpyrido(2,3-d)pyrimidin-7(8H)-one results in increased susceptibility to the compound] which results in increased apoptotic process, in Skin, Cell Line, Tumor (PMID 26790143)
- A-1155463 promotes the reaction [[BRAF protein mutant form results in increased susceptibility to the compound] which results in increased apoptotic process], in Skin, Cell Line, Tumor (PMID 27689874)
- ABT-737 promotes the reaction [[BRAF protein mutant form results in increased susceptibility to the compound] which results in increased apoptotic process], in Skin, Cell Line, Tumor (PMID 27689874)
- AZD 6244 inhibits the reaction [[KRAS protein mutant form affects the susceptibility to the compound] promotes the reaction [TNFRSF10B protein results in increased apoptotic process]], in Lung, Cell Line, Tumor (PMID 27222248)
- BBC3 protein inhibits the reaction [[BRAF protein mutant form results in increased susceptibility to the compound] which results in increased apoptotic process], in Skin, Cell Line, Tumor (PMID 27689874)
- BCL2L11 protein affects the reaction [[BRAF protein mutant form results in increased susceptibility to the compound] which results in increased apoptotic process], in Skin, Cell Line, Tumor (PMID 27689874)
- [BRAF protein mutant form results in increased susceptibility to the compound] which results in increased apoptotic process, in Skin, Cell Line, Tumor (PMID 27689874)
- CCL2 protein inhibits the reaction [the compound results in increased apoptotic process], in Skin, Cell Line, Tumor (PMID 26684239)
- [eprenetapopt results in increased susceptibility to the compound] which results in increased apoptotic process, in Skin, Cell Line, Tumor (PMID 26790143)
- [KRAS protein mutant form affects the susceptibility to the compound] promotes the reaction [TNFRSF10B protein results in increased apoptotic process], in Lung, Cell Line, Tumor (PMID 27222248)
- [MIR34A mRNA co-treated with MIR100 mRNA co-treated with MIR125B1 mRNA] affects the reaction [the compound results in increased apoptotic process], in Skin, Cell Line, Tumor (PMID 26684239)
- the compound promotes the reaction [(+)-JQ1 compound results in increased apoptotic process], in Skin, Cell Line, Tumor (PMID 27169980)
- venetoclax promotes the reaction [[BRAF protein mutant form results in increased susceptibility to the compound] which results in increased apoptotic process], in Skin, Cell Line, Tumor (PMID 27689874)
- trametinib promotes the reaction [the compound promotes the reaction [(+)-JQ1 compound results in increased cell death]], in Skin, Cell Line, Tumor (PMID 27169980)
- triphenyl(phenylethynyl)phosphonium promotes the reaction [the compound results in increased cell death], in Skin, Cell Line, Tumor (PMID 26984758)
- [the compound co-treated with (+)-JQ1 compound] results in increased cell death, in Skin, Cell Line, Tumor (PMID 27169980)
- the compound promotes the reaction [(+)-JQ1 compound results in increased cell death], in Skin, Cell Line, Tumor (PMID 27169980)
- the compound promotes the reaction [triphenyl(phenylethynyl)phosphonium results in increased cell death], in Skin, Cell Line, Tumor (PMID 26984758)
- the compound results in increased cell death, in Skin, Cell Line, Tumor (PMID 26984758)
- the compound promotes the reaction [fatostatin results in decreased cell growth], in Skin, Cell Line, Tumor (PMID 29950559)
- CCL2 protein inhibits the reaction [the compound results in decreased cell migration], in Skin, Cell Line, Tumor (PMID 26684239)
- the compound inhibits the reaction [BRAF protein mutant form results in increased cell migration], in Skin, Tumor Cells, Cultured (PMID 26640592)
- the compound promotes the reaction [BRAF protein mutant form results in increased cell migration], in Skin, Cell Line, Tumor (PMID 26640592)
- the compound results in increased cell migration, in Skin, Tumor Cells, Cultured (PMID 26640592)
- [2-(4-morpholinyl)-8-phenyl-4H-1-benzopyran-4-one results in increased susceptibility to the compound] which results in decreased cell population proliferation, in Skin, Cell Line, Tumor (PMID 26790143)
- [2-(4-morpholinyl)-8-phenyl-4H-1-benzopyran-4-one results in increased susceptibility to the compound] which results in increased cell population proliferation, in Skin, Cell Line, Tumor (PMID 26790143)
- [2-amino-8-(4-(2-hydroxyethoxy)cyclohexyl)-6-(6-methoxypyridin-3-yl)-4-methylpyrido(2,3-d)pyrimidin-7(8H)-one results in increased susceptibility to the compound] which results in decreased cell population proliferation, in Skin, Cell Line, Tumor (PMID 26790143)
- [ACACA protein co-treated with the compound] affects cell population proliferation, in Melanocytes, Cell Line, Tumor (PMID 37072838)
- Acetylcysteine inhibits the reaction [[fatostatin co-treated with the compound] results in decreased cell population proliferation], in Skin, Cell Line, Tumor (PMID 29950559)
- Acetylcysteine inhibits the reaction [the compound results in decreased cell population proliferation], in Skin, Cell Line, Tumor (PMID 29950559)
- alpha-Tocopherol inhibits the reaction [[fatostatin co-treated with the compound] results in decreased cell population proliferation], in Skin, Cell Line, Tumor (PMID 29950559)
- alpha-Tocopherol inhibits the reaction [the compound results in decreased cell population proliferation], in Skin, Cell Line, Tumor (PMID 29950559)
- AZD 6244 inhibits the reaction [[KRAS protein mutant form affects the susceptibility to the compound] promotes the reaction [TNFRSF10B protein results in decreased cell population proliferation]], in Lung, Cell Line, Tumor (PMID 27222248)
- betulin affects the reaction [[BRAF protein affects the susceptibility to the compound] which affects cell population proliferation], in Skin, Cell Line, Tumor (PMID 29950559)
- betulin promotes the reaction [the compound results in decreased cell population proliferation], in Skin, Cell Line, Tumor (PMID 29950559)
- [BRAF protein affects the susceptibility to the compound] which affects cell population proliferation, in Skin, Cell Line, Tumor (PMID 29950559)
- [eprenetapopt co-treated with the compound] results in decreased cell population proliferation, in Skin, Cell Line, Tumor (PMID 26790143)
- [eprenetapopt results in increased susceptibility to the compound] which results in decreased cell population proliferation, in Skin, Cell Line, Tumor (PMID 26790143)
- [FASN protein co-treated with the compound] affects cell population proliferation, in Melanocytes, Cell Line, Tumor (PMID 37072838)
- fatostatin affects the reaction [[BRAF protein affects the susceptibility to the compound] which affects cell population proliferation], in Skin, Cell Line, Tumor (PMID 29950559)
- [fatostatin co-treated with the compound] results in decreased cell population proliferation, in Skin, Cell Line, Tumor (PMID 29950559)
- fatostatin promotes the reaction [the compound results in decreased cell population proliferation], in Skin, Cell Line, Tumor (PMID 29950559)
- ferrostatin-1 inhibits the reaction [[fatostatin co-treated with the compound] results in decreased cell population proliferation], in Skin, Cell Line, Tumor (PMID 29950559)
- ferrostatin-1 inhibits the reaction [the compound results in decreased cell population proliferation], in Skin, Cell Line, Tumor (PMID 29950559)
- Hydrogen Peroxide promotes the reaction [[TVB-3664 co-treated with the compound] results in decreased cell population proliferation], in Melanocytes, Cell Line, Tumor (PMID 37072838)
- (+)-JQ1 compound promotes the reaction [the compound results in decreased cell population proliferation], in Skin, Cell Line, Tumor (PMID 27169980)
- [KRAS protein mutant form affects the susceptibility to the compound] promotes the reaction [TNFRSF10B protein results in decreased cell population proliferation], in Lung, Cell Line, Tumor (PMID 27222248)
- [Linoleic Acid co-treated with alpha-Linolenic Acid] affects the reaction [betulin affects the reaction [[BRAF protein affects the susceptibility to the compound] which affects cell population proliferation]], in Skin, Cell Line, Tumor (PMID 29950559)
- [Linoleic Acid co-treated with alpha-Linolenic Acid] affects the reaction [fatostatin affects the reaction [[BRAF protein affects the susceptibility to the compound] which affects cell population proliferation]], in Skin, Cell Line, Tumor (PMID 29950559)
- [Linoleic Acid co-treated with alpha-Linolenic Acid] affects the reaction [SREBF1 protein affects the reaction [[BRAF protein affects the susceptibility to the compound] which affects cell population proliferation]], in Skin, Cell Line, Tumor (PMID 29950559)
- Oleic Acid affects the reaction [betulin affects the reaction [[BRAF protein affects the susceptibility to the compound] which affects cell population proliferation]], in Skin, Cell Line, Tumor (PMID 29950559)
- Oleic Acid affects the reaction [fatostatin affects the reaction [[BRAF protein affects the susceptibility to the compound] which affects cell population proliferation]], in Skin, Cell Line, Tumor (PMID 29950559)
- Oleic Acid affects the reaction [SREBF1 protein affects the reaction [[BRAF protein affects the susceptibility to the compound] which affects cell population proliferation]], in Skin, Cell Line, Tumor (PMID 29950559)
- [soraphen A co-treated with the compound] results in decreased cell population proliferation, in Melanocytes, Cell Line, Tumor (PMID 37072838)
- SREBF1 protein affects the reaction [[BRAF protein affects the susceptibility to the compound] which affects cell population proliferation], in Skin, Cell Line, Tumor (PMID 29950559)
- triphenyl(phenylethynyl)phosphonium promotes the reaction [the compound results in decreased cell population proliferation], in Skin, Cell Line, Tumor (PMID 26984758)
- [TVB-3664 co-treated with the compound] results in decreased cell population proliferation, in Melanocytes, Cell Line, Tumor (PMID 37072838)
- the compound affects the reaction [SREBF1 protein affects the reaction [[BRAF protein affects the susceptibility to the compound] which affects cell population proliferation]], in Skin, Cell Line, Tumor (PMID 29950559)
- the compound promotes the reaction [betulin results in decreased cell population proliferation], in Skin, Cell Line, Tumor (PMID 29950559)
- the compound promotes the reaction [fatostatin results in decreased cell population proliferation], in Skin, Cell Line, Tumor (PMID 29950559)
- the compound promotes the reaction [(+)-JQ1 compound results in decreased cell population proliferation], in Skin, Cell Line, Tumor (PMID 26284497, 27169980)
- the compound promotes the reaction [triphenyl(phenylethynyl)phosphonium results in decreased cell population proliferation], in Skin, Cell Line, Tumor (PMID 26984758)
- the compound results in decreased cell population proliferation, in Skin, Cell Line, Tumor (PMID 26668268, 26828592, 26984758)
- the compound results in decreased cell population proliferation, in Endometrium, Epithelial Cells, Tumor Cells, Cultured (PMID 27087167)
- the compound results in decreased cell population proliferation, in Endometrium, Stromal Cells, Tumor Cells, Cultured (PMID 27087167)
- [[2-((3-acrylamido-4-methylphenyl)amino)-N-(2-methyl-5-(3,4,5-trimethoxybenzamido)phenyl)-4-(methylamino)pyrimidine-5-carboxamide results in increased cellular response to xenobiotic stimulus] which results in increased susceptibility to the compound] which results in decreased cellular metabolic process, in Skin, Cell Line, Tumor (PMID 34813779)
- [4-nerolidylcatechol co-treated with the compound co-treated with trametinib] results in decreased cellular metabolic process, in Melanocytes, Cell Line, Tumor (PMID 30550954)
- [4-nerolidylcatechol co-treated with the compound co-treated with trametinib] results in decreased cellular response to chemical stimulus, in Melanocytes, Cell Line, Tumor (PMID 30550954)
- [4-nerolidylcatechol co-treated with the compound] results in decreased cellular response to chemical stimulus, in Melanocytes, Cell Line, Tumor (PMID 30550954)
- AZD 6244 inhibits the reaction [[KRAS protein mutant form affects the susceptibility to the compound] promotes the reaction [TNFRSF10B protein results in increased cellular response to DNA damage stimulus]], in Lung, Cell Line, Tumor (PMID 27222248)
- [KRAS protein mutant form affects the susceptibility to the compound] promotes the reaction [TNFRSF10B protein results in increased cellular response to DNA damage stimulus], in Lung, Cell Line, Tumor (PMID 27222248)
- RAF1 protein affects the reaction [[KRAS protein mutant form affects the susceptibility to the compound] promotes the reaction [TNFRSF10B protein results in increased cellular response to DNA damage stimulus]], in Lung, Cell Line, Tumor (PMID 27222248)
- [2-((3-acrylamido-4-methylphenyl)amino)-N-(2-methyl-5-(3,4,5-trimethoxybenzamido)phenyl)-4-(methylamino)pyrimidine-5-carboxamide results in increased cellular response to xenobiotic stimulus] which results in increased susceptibility to the compound, in Skin, Cell Line, Tumor (PMID 34813779)
- the compound affects creatinine metabolic process, in Kidney Tubules (PMID 26930506)
- the compound promotes the reaction [Vorinostat results in increased histone H3 acetylation], in Thyroid Gland, Cell Line, Tumor (PMID 26751190)
- [BRAF protein affects the susceptibility to the compound] which affects lipid biosynthetic process, in Skin, Cell Line, Tumor (PMID 29950559)
- [alpha-Linolenic Acid co-treated with Linoleic Acid] inhibits the reaction [fatostatin promotes the reaction [the compound results in increased lipid catabolic process]], in Skin, Cell Line, Tumor, Mitochondria (PMID 29950559)
- [alpha-Linolenic Acid co-treated with Linoleic Acid] inhibits the reaction [the compound promotes the reaction [fatostatin results in increased lipid catabolic process]], in Skin, Cell Line, Tumor, Mitochondria (PMID 29950559)
- fatostatin promotes the reaction [the compound results in increased lipid catabolic process], in Skin, Cell Line, Tumor, Mitochondria (PMID 29950559)
- Oleic Acid inhibits the reaction [fatostatin promotes the reaction [the compound results in increased lipid catabolic process]], in Skin, Cell Line, Tumor, Mitochondria (PMID 29950559)
- Oleic Acid inhibits the reaction [the compound promotes the reaction [fatostatin results in increased lipid catabolic process]], in Skin, Cell Line, Tumor, Mitochondria (PMID 29950559)
- [the compound co-treated with fatostatin] results in increased lipid catabolic process, in Skin, Cell Line, Tumor (PMID 29950559)
- the compound promotes the reaction [fatostatin results in increased lipid catabolic process], in Skin, Cell Line, Tumor, Mitochondria (PMID 29950559)
- the compound results in increased lipid catabolic process, in Skin, Cell Line, Tumor, Mitochondria (PMID 29950559)
- TVB-3664 promotes the reaction [the compound results in decreased membrane organization], in Melanocytes, Cell Line, Tumor (PMID 37072838)
- the compound results in decreased membrane organization, in Melanocytes, Cell Line, Tumor (PMID 37072838)
- [[the compound results in increased negative regulation of response to drug] which results in decreased susceptibility to the compound] promotes the reaction [USP14 protein results in increased negative regulation of autophagy], in Cell Line, Tumor, Skin (PMID 35648318)
- [the compound co-treated with 3,5-bis((4-nitrophenyl)methylidene)-1-prop-2-enoylpiperidin-4-one] results in increased negative regulation of cell cycle, in Cell Line, Tumor, Skin (PMID 35648318)
- the compound results in increased negative regulation of cell population proliferation, in Skin, Melanocytes, Cell Line, Tumor (PMID 34994998)
- [BRAF protein mutant form results in increased susceptibility to the compound] which results in increased negative regulation of mitotic cell cycle, in Skin, Cell Line, Tumor (PMID 27689874)
- (+)-JQ1 compound promotes the reaction [the compound results in increased negative regulation of mitotic cell cycle], in Skin, Cell Line, Tumor (PMID 26284497)
- the compound promotes the reaction [(+)-JQ1 compound results in increased negative regulation of mitotic cell cycle], in Skin, Cell Line, Tumor (PMID 26284497)
- the compound results in increased negative regulation of mitotic cell cycle, in Skin, Cell Line, Tumor (PMID 26284497)
- [[[the compound results in increased negative regulation of response to drug] which results in decreased susceptibility to the compound] promotes the reaction [USP14 protein binds to SKP2 protein]] which results in decreased ubiquitination of SKP2 protein, in Cell Line, Tumor, Skin (PMID 35648318)
- [[the compound results in increased negative regulation of response to drug] which results in decreased susceptibility to the compound] which results in increased expression of SKP2 protein, in Cell Line, Tumor, Skin (PMID 35648318)
- [[the compound results in increased negative regulation of response to drug] which results in decreased susceptibility to the compound] which results in increased expression of UCHL5 protein, in Cell Line, Tumor, Skin (PMID 35648318)
- [[the compound results in increased negative regulation of response to drug] which results in decreased susceptibility to the compound] which results in increased expression of USP14 protein, in Cell Line, Tumor, Skin (PMID 35648318)
- [BRAF protein affects the susceptibility to the compound] which affects palmitic acid biosynthetic process, in Skin, Cell Line, Tumor (PMID 29950559)
- betulin affects the reaction [[BRAF protein affects the susceptibility to the compound] which affects phospholipid biosynthetic process], in Skin, Cell Line, Tumor (PMID 29950559)
- [BRAF protein affects the susceptibility to the compound] which affects phospholipid biosynthetic process, in Skin, Cell Line, Tumor (PMID 29950559)
- fatostatin affects the reaction [[BRAF protein affects the susceptibility to the compound] which affects phospholipid biosynthetic process], in Skin, Cell Line, Tumor (PMID 29950559)
- SREBF1 protein affects the reaction [[BRAF protein affects the susceptibility to the compound] which affects phospholipid biosynthetic process], in Skin, Cell Line, Tumor (PMID 29950559)
- the compound affects phospholipid biosynthetic process, in Skin, Cell Line, Tumor (PMID 29950559)
- [the compound co-treated with 3,5-bis((4-nitrophenyl)methylidene)-1-prop-2-enoylpiperidin-4-one] results in increased positive regulation of apoptotic process, in Cell Line, Tumor, Skin (PMID 35648318)
- [the compound co-treated with 3,5-bis((4-nitrophenyl)methylidene)-1-prop-2-enoylpiperidin-4-one] results in decreased positive regulation of cell migration, in Cell Line, Tumor, Skin (PMID 35648318)
- [the compound co-treated with 3,5-bis((4-nitrophenyl)methylidene)-1-prop-2-enoylpiperidin-4-one] results in decreased positive regulation of wound healing, in Cell Line, Tumor, Skin (PMID 35648318)
- the compound results in decreased response to antineoplastic agent, in Skin, Melanocytes, Cell Line, Tumor (PMID 34994998)
- [the compound results in decreased response to antineoplastic agent] which results in decreased susceptibility to the compound, in Skin, Melanocytes, Cell Line, Tumor (PMID 34994998)
- fatostatin promotes the reaction [the compound results in increased superoxide anion generation], in Skin, Cell Line, Tumor, Mitochondria (PMID 29950559)
- Oleic Acid inhibits the reaction [fatostatin promotes the reaction [the compound results in increased superoxide anion generation]], in Skin, Cell Line, Tumor, Mitochondria (PMID 29950559)
- Oleic Acid inhibits the reaction [the compound promotes the reaction [fatostatin results in increased superoxide anion generation]], in Skin, Cell Line, Tumor, Mitochondria (PMID 29950559)
- the compound promotes the reaction [fatostatin results in increased superoxide anion generation], in Skin, Cell Line, Tumor, Mitochondria (PMID 29950559)
- the compound results in increased superoxide anion generation, in Skin, Cell Line, Tumor, Mitochondria (PMID 29950559)
- fatostatin promotes the reaction [the compound affects unsaturated fatty acid biosynthetic process], in Skin, Cell Line, Tumor (PMID 29950559)
- the compound affects unsaturated fatty acid biosynthetic process, in Skin, Cell Line, Tumor (PMID 29950559)
- the compound promotes the reaction [fatostatin affects unsaturated fatty acid biosynthetic process], in Skin, Cell Line, Tumor (PMID 29950559)

Compound: Vemurafenib (MeSH D000077484)
